A glycan

Properties
  Composition: (GlcNAc)1 (Gro)2 (ManNAc)1 (*)1 (P)2 (PP-Und)1

Reactions
  n CDP-glycerol + 4-O-[(2R)-1-Glycerophospho]-N-acetyl-beta-D-mannosaminyl-(1->4)-N-acetyl-alpha-D-glucosaminyl-diphospho-ditrans,octacis-undecaprenol <=> n CMP + this glycan (R12861, EC 2.7.8.12)
  n UDP-D-glucose + this glycan <=> n UDP + alpha-Glycosylated WTA (R12862, EC 2.4.1.52)

Pathways
  Teichoic acid biosynthesis (map00552)

The glycan described above: PolyGroP-WTA
KEGG glycan G13166
Also called: (GlcNAc)1 (Gro)2 (ManNAc)1 (*)1 (P)2 (PP-Und)1

Comment
  Same as: C22411

References
  Lovering AL et al. Structure of the bacterial teichoic acid polymerase TagF provides insights into membrane association and catalysis. Nat Struct Mol Biol 17:582-9 (2010) PMID:20400947
